EC 5.6.1.7: chaperonin ATPase (BRENDA) (part 6 of 9)

Source tissue:
- signaling of CCT in many different cancer types, review: breast cancer cell, glioma cell, colorectal cancer cell, head and neck cancer cell, lymphoma cell, uterine cancer cell, small cell lung cancer cell, hepatocellular cancer cell; Homo sapiens [Willison 2018]
- adrenal medulla; Bos taurus [Kubota 1995]
- amastigote (CPN10 is a heat shock protein and shows increased intracellular concentration at an elevated temperature and in axenically cultivated amastigotes); Leishmania donovani [Zamora-Veyl 2005]
- amastigote (GroES homologue); Leishmania donovani [Zamora-Veyl 2005]
- ameloblastoma cell; Homo sapiens [Rodriguez-Vazquez 2021]
- breast; Homo sapiens [Willison 2018]
- embryo; Danio rerio [Hawkins 2008]
- fibroblast (overexpression of Hsp60 does not extend the in vitro lifespan of normal human fibroblasts); Homo sapiens [Wadhwa 2005]
- HEK-293T cell; Homo sapiens [Cuellar 2019]
- hypodermis; Caenorhabditis elegans [Chen 2023]
- intestine; Caenorhabditis elegans [Chen 2023]
- kidney; Homo sapiens [Willison 2018]
- liver; Homo sapiens [Willison 2018]
- muscle; Caenorhabditis elegans [Chen 2023]
- osteosarcoma cell (knock-down of Hsp60 causes their growth arrest); Homo sapiens [Wadhwa 2005]
- pharynx; Caenorhabditis elegans [Chen 2023]
- testis; Mus musculus, Bos taurus [Kubota 1995, Gao 1994, Meyer 2003, Kafri 2003, Willison 2018, Pouchucq 2018]

Variants:
- a lid variant is created that lacks the entire lid-forming segments: variant achieves the same ATP-induced closed conformation as wild-type, ATPase activity and substrate-binding ability are unaffected, substrate release from mutant cannot be ascribed to completion of folding; Methanococcus maripaludis [Douglas 2011]
- construction of a single-ring GroELSR. GroELSRA399T-GroES and GroELSRD115N-GroES single-ring systems support cell growth in the same manner as the wild-type double-ring GroELeGroES at 37°C and 42°C, while mutant GroELSRA92T-GroES complements GroEL-GroES at both 37°C and 42°C, and mutant GroELSRE191G-GroES complements GroEL-GroES to a lesser extent at 37°C, but not at 42°C. Activities of functional single-ring GroELSReGroES system mutants, overview; Escherichia coli [Illingworth 2015]
- identical mutations in the different CCT subunits lead to different phenotypes. Mutation in subunit CCT2 displays heat sensitivity and cold sensitivity for growth, have an excess of actin patches, and are the only strain here generated that is pseudo-diploid. Cells with the mutation in subunit CCT7 are the only ones to accumulate juxtanuclear protein aggregates that may reflect an impaired stress response in this strain; Saccharomyces cerevisiae [Amit 2010]
- the refolding of urea-denatured rhodanese is catalzed at low temperatures by oxidized GroEL, which contains increased exposed hydrophobic surfaces and retains its ability to hydrolyse ATP, oxidation of GroEL with H2O2. Oxidized GroEL efficiently binds the urea-unfolded rhodanese at 4°C, without requiring excess amount of chaperonin relative to normal GroEL (i.e. non-oxidized). The oxidized GroEL has the potential to efficiently trap recombinant or non-native proteins at 4°C and release them at higher temperatures under appropriate conditions; Escherichia coli [Melkani 2012]
- used in complex with gp23 and gp31 of bacteriophage T4; Escherichia coli [Clare 2009]
- used in complex with gp23 of bacteriophage T4 and GroEL of Escherichia coli; Tequatrovirus T4 [Clare 2009]
- used in complex with gp31 of bacteriophage T4 and GroEL of Escherichia coli; Tequatrovirus T4 [Clare 2009]
- wild-type HpGroES binds two Zn2+ per monomer, HpGroESDELTAMBD (MBD i.e. metalbinding domain) contains 0.71 per monomer; Helicobacter pylori [Cun 2010]
- A109C (the mutant is defective in ring separation and exchange); Escherichia coli [Yan 2018]
- A109S (the mutant shows mixed-ring formation like the wild type enzyme); Escherichia coli [Yan 2018]
- A399T (site-diretected mutagenesis, the mutation weakens the affinity for GroES by about 90fold); Escherichia coli [Illingworth 2015]
- A92T (site-diretected mutagenesis, the mutation weakens the affinity for GroES by about 1600fold); Escherichia coli [Illingworth 2015]
- C138S/C458S/C519S/D83C/K327C conformational change, in reduced state similar ATP hydrolysis and ATP binding to wild-type GroEL; Escherichia coli [Hosono 2008]
- C138W (at 37°C, the mutant enzyme is indistinguishable in all aspects from the wild type, however, at 25°C, steric hindrances cause the chaperonin to be arrested in a ternary complex form, with both unfolded protein and GroES bound to the same ring of the enzyme. An increase in temperature to more than 30°C is sufficient to restart both target protein refolding and ATPase activity in the mutant enzyme); Escherichia coli [Mizobata 2018]
- C51A (wild-type HpGroES binds two Zn2+ per monomer. H45A, C51A, and C53A decrease to 0.3-0.5 Zn2+ per monomer); Helicobacter pylori [Cun 2010]
- C51A/C53A (the double-cysteine mutant gives only 0.12 Zn2+ per monomer); Helicobacter pylori [Cun 2010]
- C53A (wild-type HpGroES binds two Zn2+ per monomer. H45A, C51A, and C53A decrease to 0.3-0.5 Zn2+ per monomer); Helicobacter pylori [Cun 2010]
- D115N (site-diretected mutagenesis, the mutation weakens the affinity for GroES by about 50fold); Escherichia coli [Illingworth 2015]
- D155A (the mutant preserves negative inter-ring cooperativity and forms mixed-ring complexes in the presence of cofactor GroES/ATP with an efficiency similar to the wild type enzyme); Escherichia coli [Yan 2018]
- D155A (unconcerted release of substrate domains by ATP); Escherichia coli BL21 [BRENDA reference 699544]
- D155A/R197A (the double mutant preserves negative inter-ring cooperativity and forms mixed-ring complexes in the presence of cofactor GroES/ATP with an efficiency similar to the wild type enzyme); Escherichia coli [Yan 2018]
- D359K/D361K/E363K (the mutant is significantly less efficient in catalyzing 5,10-methylenetetrahydrofolate reductase folding, with the rate of folding being at least 13times slower than the wild type enzyme); Escherichia coli [Singh 2020]
- D373A (the thermostability of the mutant is compromised as it retains 4.7% of the basal ATPase activity of the wild type enzyme after 1 h incubation at 65°C); Carboxydothermus hydrogenoformans [An 2017]
- D386A (in order to study the Mm-cpn in the ATP bound state, a lidless Mm-cpn variant (D386A DELTAlid Mm-cpn) is chosen. The mutation of Asp386 to an alanine makes the chaperonin ATPase deficient. This mutant can still bind but cannot hydrolyze ATP. Cryo-EM raw images and two-dimensional class-averages show D386A DELTAlid Mm-cpn is open in the ATP bound state as represented by rectangular-shaped side view and ring-shaped top view with clear subunit boundaries. This appears similar to those images of the D386A Mm-cpn without the lid deletion in the ATP-bound state); Methanococcus maripaludis [Zhang 2011]
- D391A (ATP, ADP, and AMP hydrolysis activities decreased significantly compared to wild type, with the exception of the ATP hydrolysis in presence of Co2+); Thermoplasma acidophilum [Noi 2009]
- D393A (impaired ATP hydrolysis activity); Thermococcus sp. [Kanzaki 2008]
- D394A (ATP, ADP, and AMP hydrolysis activities decreased significantly compared to wild type); Thermoplasma acidophilum [Noi 2009]
- D398A (ATP-hydrolysis deficient mutant); Escherichia coli [Mizobata 2018]
- D398A (ATPase deficient mutant); Escherichia coli [Tang 2008]
- D398A (site-directed mutagenesis, the mutant shows reduced ATPase activity compared to the wild-type enzyme); Escherichia coli [Koike-Takeshita 2014]
- D398A (the mutant enzyme binds ATP but hydrolyzes it at a very slow rate of less than 2% of the wild type enzyme); Escherichia coli [Yan 2018]
- D398A (to explore the multiple conformations induced upon ATP binding to GroEL a mutant is used. Mutant shows normal ATP binding but 3% of the wild-type steady-state ATPase activity. Statistical analysis of a large data set of single-particle cryo-EM images of mutant is carried out: multiple pre-hydrolysis conformations are resolved that can be ordered into a sequence to trace out smooth trajectories of domain movements for GroEL-ATP7 and GroEL-ATP14 complexes. The structures reveal a set of salt-bridge changes that provide a series of click stops (preferred conformations) on a trajectory to a conformation in which the apical domains are separated from each other and partially elevated but lack the full elevation and large clockwise twist seen in the GroES bound rings. This elevated, open conformation of the GroEL ring positions the GroES-binding sites on its apical surface, while still exposing key hydrophobic sites toward the cavity); Escherichia coli [Clare 2012]
- D398A (to measure the rate of ADP release from an asymmetric GroEL/GroES/ADP7 complex, D398A mutant is employed. The mutant hydrolyzes ATP at a rate 2% that of wild-type GroEL, and thus effectively allows study of a single turnover of the reaction); Escherichia coli [Tyagi 2010]
- D398A conformational change, slow ATP hydrolysis; Escherichia coli [Hosono 2008]
- D398K (block of ATP hydrolysis); Escherichia coli [Chapman 2009]
- D3G (the mutation leads to MitCHAP-60, an early onset neurodegenerative disease. The mutation impairs the enzyme's ability to fold mitochondrial substrates leading to abnormal ATP synthesis and the development of the neuromuscular degenerative disorder); Homo sapiens [Wang 2019]
- D52A (site-directed mutagenesis, ATPase activity of the mutant is 80% reduced compared to the wild-type GroEL); Escherichia coli [Koike-Takeshita 2014]
- D52A/D358A (ATPase-deficient mutant); Escherichia coli [Lorimer 2018]
- D52A/D398A (site-directed mutagenesis); Escherichia coli [Haldar 2015]
- D52A/D398A (site-directed mutagenesis, the mutant forms a stable symmetric GroEL-GroES complex with a half-life of 150 h, but has no ATPase activity); Escherichia coli [Koike-Takeshita 2014]
- D545G (the mutant shows its highest activity at 60°C, with a value equal to that of wild type isoform CpkA); Thermococcus kodakarensis [Gao 2015]
- D545M (the optimal activity of the mutant is at 70°C, with a value equal to that of wild type isoform CpkA); Thermococcus kodakarensis [Gao 2015]
- D62A (ATP, ADP, and AMP hydrolysis activities decreased significantly compared to wild type); Thermoplasma acidophilum [Noi 2009]
- D64A (impaired ATP hydrolysis activity); Thermococcus sp. [Kanzaki 2008]
- D67A (ATP, ADP, and AMP hydrolysis activities decreased significantly compared to wild type, with the exception of the ATP hydrolysis in presence of Co2+); Thermoplasma acidophilum [Noi 2009]
- D83A/R197A (allosterically compromised mutant); Escherichia coli [Lorimer 2018]
- D87K (the mutant enzyme does not bind nucleotide); Escherichia coli [Yan 2018]
- D93K (the mutation of the beta subunit blocks ATP hydrolysis. The mutant has 43% of wild type protein refolding activity); Thermoplasma acidophilum [Shoemark 2018]
- D94A (the mutation of the alpha subunit blocks ATP hydrolysis. The mutant has 32% of wild type protein refolding activity); Thermoplasma acidophilum [Shoemark 2018]
- D94K (the mutation of the alpha subunit blocks ATP hydrolysis. The mutant has 31% of wild type protein refolding activity); Thermoplasma acidophilum [Shoemark 2018]
- E191G (site-diretected mutagenesis, the mutation weakens the affinity for GroES by about 300fold); Escherichia coli [Illingworth 2015]
- E315C (mutant of GroEL); Escherichia coli [Grason 2008]
- E315C (site-directed mutagenesis); Escherichia coli [Haldar 2015]
- E461K (site-directed mutagenesis, the inactive mutant of GroEL has a rearranged inter-ring interface, the normal 1:2 contacts of apposed equatorial domains in wild-type GroEL are replaced by 1:1 contacts in the mutant in the interfaces); Escherichia coli [Saibil 2013]
- E461K (the mutant enzyme shows no mixed-ring formation); Escherichia coli [Yan 2018]
- E530G (the mutant of isoform CpkA shows increased ATPase and protein refolding activities, with its highest activity at 50°C. The mutation prevents cold denaturation of proteins under cold stress conditions, thereby enabling cells to grow in cooler environments); Thermococcus kodakarensis [Gao 2015]
- E530M (the mutant enzyme shows the most activity at 70°C, although the value is almost half that of wild type enzyme isoform CpkA. The ATPase activity of the mutant at 50°C is a little lower than that of the wild type enzyme); Thermococcus kodakarensis [Gao 2015]
- EL-2GGM4 (cavity size mutant, cis-cavity volume 96%, net charge -42); Escherichia coli [Tang 2008]
- EL-2GGM4-D398A (ATPase deficient mutant); Escherichia coli [Tang 2008]
- EL-3GGM4 (cavity size mutant, cis-cavity volume 91%, net charge -42); Escherichia coli [Tang 2008]
- EL-3GGM4-D398A (ATPase deficient mutant); Escherichia coli [Tang 2008]
- EL-3N3Q (charge mutant, cis-cavity volume 100%, net charge 0); Escherichia coli [Tang 2008]
- EL-4GGM4 (cavity size mutant, cis-cavity volume 87%, net charge -42); Escherichia coli [Tang 2008]
- EL-KKK2 (charge mutant, cis-cavity volume 100%, net charge 0); Escherichia coli [Tang 2008]
- EL-NNQ (charge mutant, cis-cavity volume 100%, net charge -21); Escherichia coli [Tang 2008]
- EL398A/D490C conformational change, mutant of GroEL; Escherichia coli [Hosono 2008]
- ELDELTAC (cavity size mutant, cis-cavity volume 104%, net charge -42); Escherichia coli [Tang 2008]
- F44W (site-directed mutagenesis, slower phases following addition of ATP to tryptophan-modified GroEL mutant); Escherichia coli [Saibil 2013]
- F44W (unconcerted release of substrate domains by ATP); Escherichia coli BL21 [BRENDA reference 699544]
- F44W (wild-type variant in which the F44W mutation is introduced so that ATP-induced conformation changes can be followed by monitoring time-resolved changes in fluorescence); Escherichia coli [Danziger 2006]
- F44W/E257A (the mutation E257A abolishes the nonfolded protein substrate binding-induced stimulation of ATPase activity); Escherichia coli [Danziger 2006]
- G192W (the mutant enzyme is capable of binding to GroES in the absence of ATP binding); Escherichia coli [Mizobata 2018]
- G345D (mutation in subunit CCT4, located in the external region of the apical domain, causes actin defects in the temperature-sensitive yeast strain anc2-1. Using the spectroscopic folding assay, the rate of release of AcrylAct1 by CCT4anc2 is found to be essentially the same as for wild-type CCT at 2 mM ATP but different at higher concentrations); Saccharomyces cerevisiae [Stuart 2011]
- G345D (the mutation in subunit CCT4 decreases cooperativity in ATP binding); Saccharomyces cerevisiae [Korobko 2016]
- G346 (mutation in CCTalpha causes defects in cilia and impaires CCTalpha localization in cilia); Tetrahymena thermophila [Seixas 2010]
- G65C (impaired ATP-dependent conformational change ability); Thermococcus sp. [Kanzaki 2008]
- G67S (additional wild-type control, because this variation is present in a Hsp60 cDNA clone); Homo sapiens [Bross 2008]
- H147R (the mutation is associated with hereditary sensory neuropathies); Homo sapiens [Willison 2018]
- H45A (wild-type HpGroES binds two Zn2+ per monomer. H45A, C51A, and C53A decrease to 0.3-0.5 Zn2+ per monomer); Helicobacter pylori [Cun 2010]
- I493C (mutation in binding pocket of GroEL); Escherichia coli [Chapman 2009]
- I493C (normal ATP hydrolysis in absence of inhibitor); Escherichia coli [Chapman 2008]
- K105A (allosterically compromised mutant); Escherichia coli [Lorimer 2018]
- K256C (the mutant changes from the opened to closed conformation in an ATP-dependent manner); Methanococcus maripaludis [Ogawa 2018]
- L439A (the thermostability of the mutant is compromised as it retains about 20% of the basal ATPase activity of the wild type enzyme after 1 h incubation at 65°C); Carboxydothermus hydrogenoformans [An 2017]
- P533M (the mutant shows optimal activity at 70°C, with a value similar to that of wild type isoform CpkA); Thermococcus kodakarensis [Gao 2015]
- P538G (the mutant shows a temperature-dependent profile similar to that of wild type isoform CpkA, although its ATPase activity is almost 2fold lower); Thermococcus kodakarensis [Gao 2015]
- Q533G (the mutant enzyme shows the most activity at 50°C, although the value is similar to that of the wild type enzyme isoform CpkA. The ATPase activity of the mutant at 50°C is a little lower than that of the wild type enzyme); Thermococcus kodakarensis [Gao 2015]
- Q533M (the optimum activity of the enzyme is displayed at 80°C and is 4fold higher than that of wild type isoform CpkA at this temperature); Thermococcus kodakarensis [Gao 2015]
- R155E (the mutant has severely diminished activity compared to the wild type enzyme); Carboxydothermus hydrogenoformans [An 2017]
- R155K (the mutant enzyme has about wild type activity); Carboxydothermus hydrogenoformans [An 2017]
- R155L (the mutant has severely diminished activity compared to the wild type enzyme); Carboxydothermus hydrogenoformans [An 2017]
- R231W (site-directed mutagenesis, apical domain mutation, slower phases following addition of ATP to tryptophan-modified GroEL mutant); Escherichia coli [Saibil 2013]
- R285H (no significant difference in the refolding activity between mutant and wild-type GroEL); Bacillus subtilis [Endo 2006]
- slou45 (the ATPase activity of Hsp90 is abrogated by the slou45 mutation); Danio rerio [Hawkins 2008]
- T157A (the mutation of the alpha subunit blocks ATP binding. The mutant has 30.5% of wild type protein refolding activity); Thermoplasma acidophilum [Shoemark 2018]
- T158A (the mutation of the beta subunit blocks ATP binding. The mutant has 62.6% of wild type protein refolding activity); Thermoplasma acidophilum [Shoemark 2018]
- T327A/N328A/K330A/D331A (mutants achieve essentially the same closed state as the wild-type counterparts, mutants are competent for ATP binding and hydrolysis. Another mutant which in addition to the 4 Ala substitution lacks the entire lid-forming segments is incapable of releasing either substrate in the presence of ATP. This suggests that the lateral contacts between helix 11 and the rls loop 327-331 are important for releasing the substrate upon ATP hydrolysis); Methanococcus maripaludis [Douglas 2011]
- T93I (no significant difference in the refolding activity between mutant and wild-type GroEL. No significant difference in inorganic phosphate release between mutant and wild-type enzyme at 10°C, 37°C and 50°C); Bacillus subtilis [Endo 2006]
- T96V (the mutation of the beta subunit blocks ATP binding. The mutant has 44% of wild type protein refolding activity); Thermoplasma acidophilum [Shoemark 2018]
- T97V (the mutation of the alpha subunit blocks ATP binding. The mutant has no activity); Thermoplasma acidophilum [Shoemark 2018]
- trapalpha (mutant, traps the unfolded and partially folded substrate protein); Thermococcus sp. [Yoshida 2007]
- V72I (the mutation is linked to SPG13, a form of hereditary spastic paraplegia. The mutation impairs the enzyme's ability to fold mitochondrial substrates leading to abnormal ATP synthesis and the development of the neuromuscular degenerative disorder); Homo sapiens [Wang 2019]
- V98I (mutation affects the ATPase activity and results in a dramatically decreased folding activity); Homo sapiens [Bross 2008]
- Y199E conformational change, reduced affinity for GroES; Escherichia coli [Hosono 2008]
- Y203E conformational change, single mutation of GroEL; Escherichia coli [Hosono 2008]
- Y203E/G337S/I349E (the mutant enzyme is ATPase active but unable to bind substrate protein and the cofactor GroES); Escherichia coli [Yan 2018]
- Y360F conformational change, single mutation of GroEL; Escherichia coli [Hosono 2008]
- Y476F conformational change, single mutation of GroEL; Escherichia coli [Hosono 2008]
- Y478F conformational change, single mutation of GroEL; Escherichia coli [Hosono 2008]
- Y485F conformational change, single mutation of GroEL; Escherichia coli [Hosono 2008]
- Y485W (mutant is used in this study to monitor the MgATP2-binding process to unliganded apo GroEL in the absence of K+ at pH 7.5 and 5.1°C. Under these conditions ATP exists mostly as MgATP2- and [MgATP2-]); Escherichia coli [Chen 2011]
- Y485W (site-directed mutagenesis, equatorial ring mutation, slower phases following addition of ATP to tryptophan-modified GroEL mutant); Escherichia coli [Saibil 2013]
- Y506E conformational change, single mutation of GroEL; Escherichia coli [Hosono 2008]
- Y506W conformational change, single mutation of GroEL; Escherichia coli [Hosono 2008]

References:
[Kubota 1995] Kubota, H.; Hynes, G.; Willison, K. the chaperonin containing t-complex polypeptide 1 (TCP-1). Multisubunit machinery assisting in protein folding and assembly in the eukaryotic cytosol (1995), Eur. J. Biochem., 230, 3-16.
[Gao 1994] Gao, Y.; Melki, R.; Walden, P.D.; Lewis, S.A.; Ampe, C.; Rommelaere, H.; Vandekerckhove, J.; Cowan, N.J. A novel cochaperonin that modulates the ATPase activity of cytoplasmic chaperonin (1994), J. Cell Biol., 125, 989-996.
[Meyer 2003] Meyer, A.S.; Gillespie, J.R.; Walther, D.; Millet, I.S.; Doniach, S.; Frydman, J. Closing the folding chamber of the eukaryotic chaperonin requires the transition state of ATP hydrolysis (2003), Cell, 113, 369-381.
[Kafri 2003] Kafri, G.; Horovitz, A. Transient kinetic analysis of ATP-induced allosteric transitions in the eukaryotic chaperonin containing TCP-1 (2003), J. Mol. Biol., 326, 981-987.
[Wadhwa 2005] Wadhwa, R.; Takano, S.; Kaur, K.; Aida, S.; Yaguchi, T.; Kaul, Z.; Hirano, T.; Taira, K.; Kaul, S.C. Identification and characterization of molecular interactions between mortalin/mtHsp70 and HSP60 (2005), Biochem. J., 391, 185-190.
[Endo 2006] Endo, A.; Sasaki, M.; Maruyama, A.; Kurusu, Y. Temperature adaptation of Bacillus subtilis by chromosomal groEL replacement (2006), Biosci. Biotechnol. Biochem., 70, 2357-2362.
[Zamora-Veyl 2005] Zamora-Veyl, F.B.; Kroemer, M.; Zander, D.; Clos, J. Stage-specific expression of the mitochondrial co-chaperonin of Leishmania donovani, CPN10 (2005), Kinetoplastid Biol. Dis., 4, 3.
[Hawkins 2008] Hawkins, T.A.; Haramis, A.; Etard, C.; Prodromou, C.; Vaughan, C.K.; Ashworth, R.; Ray, S.; Behra, M.; Holder, N.; Talbot, W.S.; Pearl, L.H.; Strahle, U.; Wilson, S.W. The ATPase-dependent chaperoning activity of Hsp90a regulates thick filament formation and integration during skeletal muscle myofibrillogenesis (2008), Development, 135, 1147-1156.
[Tang 2008] Tang, Y.C.; Chang, H.C.; Chakraborty, K.; Hartl, F.U.; Hayer-Hartl, M. Essential role of the chaperonin folding compartment in vivo (2008), EMBO J., 27, 1458-1468.
[Yoshida 2007] Yoshida, T.; Iizuka, R.; Itami, K.; Yasunaga, T.; Sakuraba, H.; Ohshima, T.; Yohda, M.; Maruyama, T. Comparative analysis of the protein folding activities of two chaperonin subunits of Thermococcus strain KS-1: the effects of beryllium fluoride (2007), Extremophiles, 11, 225-235.
[Bross 2008] Bross, P.; Naundrup, S.; Hansen, J.; Nielsen, M.N.; Christensen, J.H.; Kruh?ffer, M.; Palmfeldt, J.; Corydon, T.J.; Gregersen, N.; Ang, D.; Georgopoulos, C.; Nielsen, K.L. The Hsp60-(p.V98I) mutation associated with Hereditary Spastic Paraplegia SPG13 compromises chaperonin function both in vitro and in vivo (2008), J. Biol. Chem., 283, 15694-15700.
[Danziger 2006] Danziger, O.; Shimon, L.; Horovitz, A. Glu257 in GroEL is a sensor involved in coupling polypeptide substrate binding to stimulation of ATP hydrolysis (2006), Protein Sci., 15, 1270-1276.
[Chapman 2009] Chapman, E.; Farr, G.W.; Furtak, K.; Horwich, A.L. A small molecule inhibitor selective for a variant ATP-binding site of the chaperonin GroEL (2009), Bioorg. Med. Chem. Lett., 19, 811-813.
[Kanzaki 2008] Kanzaki, T.; Iizuka, R.; Takahashi, K.; Maki, K.; Masuda, R.; Sahlan, M.; Yebenes, H.; Valpuesta, J.M.; Oka, T.; Furutani, M.; Ishii, N.; Kuwajima, K.; Yohda, M. Sequential action of ATP-dependent subunit conformational change and interaction between helical protrusions in the closure of the built-in lid of group II chaperonins (2008), J. Biol. Chem., 283, 34773-34784.
[BRENDA reference 699544] BRENDA reference 699544 
[Clare 2009] Clare, D.K.; Bakkes, P.J.; van Heerikhuizen, H.; van der Vies, S.M.; Saibil, H.R. Chaperonin complex with a newly folded protein encapsulated in the folding chamber (2009), Nature, 457, 107-110.
[Grason 2008] Grason, J.P.; Gresham, J.S.; Lorimer, G.H. Setting the chaperonin timer: a two-stroke, two-speed, protein machine (2008), Proc. Natl. Acad. Sci. USA, 105, 17339-17344.
[Chapman 2008] Chapman, E.; Farr, G.W.; Fenton, W.A.; Johnson, S.M.; Horwich, A.L. Requirement for binding multiple ATPs to convert a GroEL ring to the folding-active state (2008), Proc. Natl. Acad. Sci. USA, 105, 19205-19210.
[Hosono 2008] Hosono, K.; Ueno, T.; Taguchi, H.; Motojima, F.; Zako, T.; Yoshida, M.; Funatsu, T. Kinetic analysis of conformational changes of GroEL based on the fluorescence of tyrosine 506 (2008), Protein J., 27, 461-468.
[Noi 2009] Noi, K.; Hirai, H.; Hongo, K.; Mizobata, T.; Kawata, Y. A potentially versatile nucleotide hydrolysis activity of group II chaperonin monomers from Thermoplasma acidophilum (2009), Biochemistry, 48, 9405-9415.
[Amit 2010] Amit, M.; Weisberg, S.J.; Nadler-Holly, M.; McCormack, E.A.; Feldmesser, E.; Kaganovich, D.; Willison, K.R.; Horovitz, A. Equivalent mutations in the eight subunits of the chaperonin CCT produce dramatically different cellular and gene expression phenotypes (2010), J. Mol. Biol., 401, 532-543.
[Seixas 2010] Seixas, C.; Cruto, T.; Tavares, A.; Gaertig, J.; Soares, H. CCTalpha and CCTdelta chaperonin subunits are essential and required for cilia assembly and maintenance in Tetrahymena (2010), PLoS ONE, 5, e10704.
[Cun 2010] Cun, S.; Sun, H. A zinc-binding site by negative selection induces metallodrug susceptibility in an essential chaperonin (2010), Proc. Natl. Acad. Sci. USA, 107, 4943-4948.
[Douglas 2011] Douglas, N.R.; Reissmann, S.; Zhang, J.; Chen, B.; Jakana, J.; Kumar, R.; Chiu, W.; Frydman, J. Dual action of ATP hydrolysis couples lid closure to substrate release into the group II chaperonin chamber (2011), Cell, 144, 240-252.
[Clare 2012] Clare, D.K.; Vasishtan, D.; Stagg, S.; Quispe, J.; Farr, G.W.; Topf, M.; Horwich, A.L.; Saibil, H.R. ATP-triggered conformational changes delineate substrate-binding and -folding mechanics of the GroEL chaperonin (2012), Cell, 149, 113-123.
[Tyagi 2010] Tyagi, N.K.; Fenton, W.A.; Horwich, A.L. ATP-triggered ADP release from the asymmetric chaperonin GroEL/GroES/ADP7 is not the rate-limiting step of the GroEL/GroES reaction cycle (2010), FEBS Lett., 584, 951-953.
[Stuart 2011] Stuart, S.F.; Leatherbarrow, R.J.; Willison, K.R. A two-step mechanism for the folding of actin by the yeast cytosolic chaperonin (2011), J. Biol. Chem., 286, 178-184.
[Chen 2011] Chen, J.; Makabe, K.; Nakamura, T.; Inobe, T.; Kuwajima, K. Dissecting a bimolecular process of MgATP2- binding to the chaperonin GroEL (2011), J. Mol. Biol., 410, 343-356.
[Zhang 2011] Zhang, J.; Ma, B.; DiMaio, F.; Douglas, N.R.; Joachimiak, L.A.; Baker, D.; Frydman, J.; Levitt, M.; Chiu, W. Cryo-EM structure of a group II chaperonin in the prehydrolysis ATP-bound state leading to lid closure (2011), Structure, 19, 633-639.
[Illingworth 2015] Illingworth, M.; Salisbury, J.; Li, W.; Lin, D.; Chen, L. Effective ATPase activity and moderate chaperonin-cochaperonin interaction are important for the functional single-ring chaperonin system (2015), Biochem. Biophys. Res. Commun., 466, 15-20.
[Melkani 2012] Melkani, G.C.; Sielaff, R.; Zardeneta, G.; Mendoza, J.A. Interaction of oxidized chaperonin GroEL with an unfolded protein at low temperatures (2012), Biosci. Rep., 32, 299-303.
[Koike-Takeshita 2014] Koike-Takeshita, A.; Mitsuoka, K.; Taguchi, H. Asp-52 in combination with Asp-398 plays a critical role in ATP hydrolysis of chaperonin GroEL (2014), J. Biol. Chem., 289, 30005-30011.
[Saibil 2013] Saibil, H.R.; Fenton, W.A.; Clare, D.K.; Horwich, A.L. Structure and allostery of the chaperonin GroEL (2013), J. Mol. Biol., 425, 1476-1487.
[Haldar 2015] Haldar, S.; Gupta, A.J.; Yan, X.; Milicic, G.; Hartl, F.U.; Hayer-Hartl, M. Chaperonin-assisted protein folding: relative population of asymmetric and symmetric GroEL:GroES complexes (2015), J. Mol. Biol., 427, 2244-2255.
[Willison 2018] Willison, K.R. The structure and evolution of eukaryotic chaperonin-containing TCP-1 and its mechanism that folds actin into a protein spring (2018), Biochem. J., 475, 3009-3034 .
[Mizobata 2018] Mizobata, T.; Kawata, Y. The versatile mutational repertoire of Escherichia coli GroEL, a multidomain chaperonin nanomachine (2018), Biophys. Rev., 10, 631-640 .
[Yan 2018] Yan, X.; Shi, Q.; Bracher, A.; Milicic, G.; Singh, A.K.; Hartl, F.U.; Hayer-Hartl, M. GroEL ring separation and exchange in the chaperonin reaction (2018), Cell, 172, 605-617.e11 .
[Shoemark 2018] Shoemark, D.K.; Sessions, R.B.; Brancaccio, A.; Bigotti, M.G. Intraring allostery controls the function and assembly of a hetero-oligomeric class II chaperonin (2018), FASEB J., 32, 2223-2234 .
[Ogawa 2018] Ogawa, N.; Yamamoto, Y.Y.; Abe, K.; Sekiguchi, H.; Sasaki, Y.C.; Ishikawa, A.; Frydman, J.; Yohda, M. Time-resolved measurement of the ATP-dependent motion of the group II chaperonin by diffracted electron tracking (2018), Int. J. Mol. Sci., 19, E950 .
[Gao 2015] Gao, L.; Imanaka, T.; Fujiwara, S. A mutant chaperonin that is functional at lower temperatures enables hyperthermophilic archaea to grow under cold-stress conditions (2015), J. Bacteriol., 197, 2642-2652 .
[Korobko 2016] Korobko, I.; Nadler-Holly, M.; Horovitz, A. Transient kinetic analysis of ATP hydrolysis by the CCT/TRiC chaperonin (2016), J. Mol. Biol., 428, 4520-4527 .
[An 2017] An, Y.J.; Rowland, S.E.; Na, J.H.; Spigolon, D.; Hong, S.K.; Yoon, Y.J.; Lee, J.H.; Robb, F.T.; Cha, S.S. Structural and mechanistic characterization of an archaeal-like chaperonin from a thermophilic bacterium (2017), Nat. Commun., 8, 827 .
[Lorimer 2018] Lorimer, G.H.; Fei, X.; Ye, X. The GroEL chaperonin a protein machine with pistons driven by ATP binding and hydrolysis (2018), Philos. Trans. R. Soc. Lond. B Biol. Sci., 373, 20170179 .
[Pouchucq 2018] Pouchucq, L.; Lobos-Ruiz, P.; Araya, G.; Valpuesta, J.M.; Monasterio, O. The chaperonin CCT promotes the formation of fibrillar aggregates of gamma-tubulin (2018), Biochim. Biophys. Acta Proteins Proteom., 1866, 519-526.
[Chen 2023] Chen, Y.; Kang, J.; Zhen, R.; Zhang, L.; Chen, C. A genome-wide CRISPR screen identifies the CCT chaperonin as a critical regulator of vesicle trafficking (2023), FASEB J., 37, e22757.
[Singh 2020] Singh, A.K.; Balchin, D.; Imamoglu, R.; Hayer-Hartl, M.; Hartl, F.U. Efficient catalysis of protein folding by GroEL/ES of the obligate chaperonin substrate MetF (2020), J. Mol. Biol., 432, 2304-2318.
[Rodriguez-Vazquez 2021] Rodriguez-Vazquez, M.; Muniz-Lino, M.A.; Shibayama, M.; Cruz-Tapia, R.O.; Portilla-Robertson, J.; Ortiz-Garcia, J.Z.; Martinez-Ricardez, A.L.; Liceaga-Escalera, C.; Rodriguez, M.A. Overexpression and extra-mitochondrial localization of the chaperonin Hsp60 in ameloblastoma (2021), J. Oral Biosci., 63, 271-277.
[Cuellar 2019] Cuellar, J.; Ludlam, W.G.; Tensmeyer, N.C.; Aoba, T.; Dhavale, M.; Santiago, C.; Bueno-Carrasco, M.T.; Mann, M.J.; Plimpton, R.L.; Makaju, A.; Franklin, S.; Willardson, B.M.; Valpuesta, J.M. Structural and functional analysis of the role of the chaperonin CCT in mTOR complex assembly (2019), Nat. Commun., 10, 2865.
[Wang 2019] Wang, J.; Enriquez, A.S.; Li, J.; Rodriguez, A.; Holguin, B.; Von Salzen, D.; Bhatt, J.M.; Bernal, R.A. MitCHAP-60 and hereditary spastic paraplegia SPG-13 arise from an inactive hsp60 chaperonin that fails to fold the ATP synthase beta-subunit (2019), Sci. Rep., 9, 12300.